# C1x-C8x:*-*:C1x+C2y-C8x+C8y; C1x-C8x:*-*:C1x+C5x-C8x+C8x; C1x-C8x:*-*:C2y+C5x-C8y+C8x; C5x-C8x:O5x-*:C1x+C1x-C8x+C8x
KEGG reaction class RC00244 (atom-type changes at the reaction centre, the different atoms and the matched atoms)

[Substrate-product pairs]
Anthraniloyl-CoA / 2-Amino-5-oxocyclohex-1-enecarbonyl-CoA

[Reactions]
Anthraniloyl-CoA + Oxygen + 2 NADH + 2 H+ <=> 2-Amino-5-oxocyclohex-1-enecarbonyl-CoA + H2O + 2 NAD+ (R03998)
Anthraniloyl-CoA + Oxygen + 2 NADPH + 2 H+ <=> 2-Amino-5-oxocyclohex-1-enecarbonyl-CoA + H2O + 2 NADP+ (R03999)

[Pathways]
Aminobenzoate degradation (rn00627)
Microbial metabolism in diverse environments (rn01120)

[Orthologs]
anthraniloyl-CoA monooxygenase [EC:1.14.13.40] (K09461)
